RHEA:66388: prostaglandin E2(in) + ATP + H2O = prostaglandin E2(out) + ADP + phosphate + H(+)

Left side:
- prostaglandin E2 [prostaglandin E2(1−)] (inside): CHEBI:606564; formula C20H31O5, charge -1; SMILES CCCCC[C@H](O)/C=C/[C@H]1[C@H](O)CC(=O)[C@@H]1C/C=C\CCCC(=O)[O-]
- ATP [ATP(4−)]: CHEBI:30616; formula C10H12N5O13P3, charge -4; SMILES Nc1ncnc2c1ncn2[C@@H]1O[C@H](COP(=O)([O-])OP(=O)([O-])OP(=O)([O-])[O-])[C@@H](O)[C@H]1O
- H2O [water]: CHEBI:15377; formula H2O, charge 0; SMILES O
Right side:
- prostaglandin E2 [prostaglandin E2(1−)] (outside): CHEBI:606564; formula C20H31O5, charge -1; SMILES CCCCC[C@H](O)/C=C/[C@H]1[C@H](O)CC(=O)[C@@H]1C/C=C\CCCC(=O)[O-]
- ADP [ADP(3−)]: CHEBI:456216; formula C10H12N5O10P2, charge -3; SMILES Nc1ncnc2c1ncn2[C@@H]1O[C@H](COP(=O)([O-])OP(=O)([O-])[O-])[C@@H](O)[C@H]1O
- phosphate [hydrogenphosphate]: CHEBI:43474; formula HO4P, charge -2; SMILES O=P([O-])([O-])O
- H(+) [hydron]: CHEBI:15378; formula H, charge 1; SMILES [H+]
Reaction SMILES (left to right): CCCCC[C@H](O)/C=C/[C@H]1[C@H](O)CC(=O)[C@@H]1C/C=C\CCCC(=O)[O-].NC1=NC=NC2=C1N=CN2[C@@H]1O[C@H](COP(=O)([O-])OP(=O)([O-])OP(=O)([O-])[O-])[C@@H](O)[C@H]1O.[H]O[H]>>CCCCC[C@H](O)/C=C/[C@H]1[C@H](O)CC(=O)[C@@H]1C/C=C\CCCC(=O)[O-].NC1=NC=NC2=C1N=CN2[C@@H]1O[C@H](COP(=O)([O-])OP(=O)([O-])[O-])[C@@H](O)[C@H]1O.O=P([O-])([O-])O.[H+]
Status: approved, transport across a membrane, chemically balanced.

Enzymes curated in Swiss-Prot (4 proteins, 4 organisms):
- Homo sapiens (Human): ABCC4, ATP-binding cassette sub-family C member 4 (O15439; physiological direction left-to-right; experimental; PMID:12835412, PMID:15364914, PMID:26721430)
- Bos taurus (Bovine): ABCC4, ATP-binding cassette sub-family C member 4 (A0AAA9T569; by similarity)
- Mus musculus (Mouse): Abcc4, ATP-binding cassette sub-family C member 4 (E9Q236; physiological direction left-to-right; by similarity)
- Rattus norvegicus (Rat): Abcc4, ATP-binding cassette subfamily C member 4 (F1M3J4; physiological direction left-to-right; by similarity)

Literature: PMID:26721430, PMID:15364914, PMID:25275481
